Relations of Homo sapiens TEAD3 in Comparative Toxicogenomics Database, through Pathway Commons

TEAD3 is affected by 2,3,7,8-tetrachlorodibenzodioxine [PMID 21570461, 22574217, 24058054]; Aroclor 1254 [PMID 16934159]; Arsenic [PMID 25304211]; FR900359 [PMID 37730182]; Lactic Acid [PMID 30851411]; Nor-9-carboxy-delta9-THC [PMID 30521419]; Selenium [PMID 19244175]; acrylamide [PMID 28959563, 32763439]; all-trans-retinoic acid [PMID 33167477]; aristolochic acid A [PMID 33212167]; benzo[a]pyrene [PMID 27901495]; caffeine [PMID 35688186]; cisplatin [PMID 27392435]; genistein [PMID 16705744]; niclosamide [PMID 36318118]; rotenone [PMID 29955902]; selenomethionine [PMID 17222674]; silicon dioxide [PMID 25895662]; trichostatin A [PMID 28542535]; valproic acid [PMID 17963808, 25979313, 29154799, 33150595].